Colforsin
Bos taurus, Comparative Toxicogenomics Database, MeSH D005576

Colforsin results in increased expression of mRNA:
- ADAMTS1, CTSV, CXCR4, MMP1, MMP9, PGR, TNFAIP6, VEGFA (PMID 24784705)
- PENK, TH (PMID 1970506)
- SOD2, ZFP36L1 (PMID 12040026)
- ABCB1 (PMID 23164983)
- CYP17A1 (PMID 15625562)
- CYP19A1 (PMID 16641147)
- PTGS2 (PMID 18818292)

Colforsin results in increased phosphorylation of protein:
- CREB1 (PMID 15725338)
- NOS3 (PMID 22488414)

Colforsin results in decreased expression of mRNA:
- ADCY10 (PMID 15117409)

Colforsin results in increased expression of protein:
- PENK (PMID 3668539)

Colforsin results in increased expression of protein alternative form:
- PENK (PMID 6330725)

Colforsin affects the expression of mRNA:
- PNMT (PMID 1970506)

Interactions in context:
- [Rifampin co-treated with Colforsin] results in increased expression of ABCB1 protein (PMID 23164983)
- plerixafor inhibits the reaction [Colforsin results in increased expression of ADAMTS1 mRNA] (PMID 24784705)
- Quinpirole inhibits the reaction [Colforsin results in increased phosphorylation of CREB1 protein] (PMID 15725338)
- plerixafor inhibits the reaction [Colforsin results in increased expression of CTSV mRNA] (PMID 24784705)
- 4-((3-bromophenyl)amino)-6,7-dimethoxyquinazoline inhibits the reaction [Colforsin results in increased expression of CXCR4 mRNA] (PMID 24784705)
- Mifepristone inhibits the reaction [Colforsin results in increased expression of CXCR4 mRNA] (PMID 24784705)
- N-(2-(4-bromocinnamylamino)ethyl)-5-isoquinolinesulfonamide inhibits the reaction [Colforsin results in increased expression of CXCR4 mRNA] (PMID 24784705)
- U 0126 inhibits the reaction [Colforsin results in increased expression of CXCR4 mRNA] (PMID 24784705)
- Estradiol promotes the reaction [Colforsin results in increased expression of CYP19A1 mRNA] (PMID 16641147)
- [Dihydrotestosterone co-treated with Colforsin] results in increased expression of FSHR mRNA (PMID 16641147)
- [Dihydrotestosterone co-treated with Estradiol co-treated with Colforsin] results in increased expression of FSHR mRNA (PMID 16641147)
- [Colforsin co-treated with INS protein] results in increased expression of HPSE mRNA (PMID 18818292)
- IGF1 protein promotes the reaction [Colforsin results in increased abundance of Androstenedione] (PMID 22872763)
- IGF1 protein promotes the reaction [Colforsin results in increased abundance of Progesterone] (PMID 22872763)
- [Colforsin co-treated with INS protein] results in increased expression of VEGFA mRNA (PMID 18818292)
- plerixafor inhibits the reaction [Colforsin results in increased expression of MMP1 mRNA] (PMID 24784705)
- plerixafor inhibits the reaction [Colforsin results in increased expression of MMP9 mRNA] (PMID 24784705)
- Cycloheximide inhibits the reaction [Colforsin results in increased expression of PENK protein alternative form] (PMID 6330725)
- Nifedipine inhibits the reaction [Colforsin results in increased expression of PENK mRNA] (PMID 2435729)
- Verapamil inhibits the reaction [Colforsin results in increased expression of PENK mRNA] (PMID 2435729)
- plerixafor inhibits the reaction [Colforsin results in increased expression of PGR mRNA] (PMID 24784705)
- plerixafor inhibits the reaction [Colforsin results in increased expression of TNFAIP6 mRNA] (PMID 24784705)
- plerixafor inhibits the reaction [Colforsin results in increased expression of VEGFA mRNA] (PMID 24784705)

Effects on cell and tissue processes:
- Colforsin results in increased activation of adenylate cyclase activity, in Trabecular Meshwork, Subcellular Fractions (PMID 8103041)
